HDAC5 (histone deacetylase 5)
Signalling relations curated in SPIKE. Organism: Homo sapiens.

Member of: Class II HDACs  (family); HDACs (family)
Interacts with: EEF1G (IP) [PMID 16169070]; GABARAP (IP) [PMID 16169070]; BRMS1 (Y2H) [PMID 17145710]; YWHAZ [PMID 15161933]; HIF1A [PMID 19071119]; BCL6 (Y2H) [PMID 17145710]; HDAC9 [PMID 15194749]; NCOR1 (IP) [PMID 16713569]